N-Formylmethionine Leucyl-Phenylalanine
Mus musculus, Comparative Toxicogenomics Database, MeSH D009240

N-Formylmethionine Leucyl-Phenylalanine results in increased expression of protein:
- Itgb2, Itgb3, Pecam1, Sell (PMID 21664406)
- Mmp8 (PMID 32367270)
- Mpo (PMID 17159805)

N-Formylmethionine Leucyl-Phenylalanine results in increased phosphorylation of protein:
- Akt1, Mapk14 (PMID 16621998)
- Mapk1, Mapk3 (PMID 11145705)

N-Formylmethionine Leucyl-Phenylalanine results in increased activity of protein:
- Rac1, Rac2 (PMID 16621998)
- Cybb (PMID 29183754)

Interactions in context:
- diphenyleneiodonium inhibits the reaction [N-Formylmethionine Leucyl-Phenylalanine results in increased activity of CYBB protein] (PMID 29183754)
- Genistein inhibits the reaction [N-Formylmethionine Leucyl-Phenylalanine results in increased activity of CYBB protein] (PMID 29183754)
- IL3 protein results in increased susceptibility to N-Formylmethionine Leucyl-Phenylalanine (PMID 11145705)
- RAC2 protein affects the reaction [N-Formylmethionine Leucyl-Phenylalanine results in increased phosphorylation of MAPK1 protein] (PMID 11145705)
- RAC2 protein affects the reaction [N-Formylmethionine Leucyl-Phenylalanine results in increased phosphorylation of MAPK3 protein] (PMID 11145705)
- Carvedilol inhibits the reaction [N-Formylmethionine Leucyl-Phenylalanine results in increased expression of MPO protein] (PMID 17159805)
- 6-amino-N-(3-(4-(4-morpholinyl)pyrido(3',2'-4,5)furo(3,2-d)pyrimidin-2-yl)phenyl)-3-pyridinecarboxamide inhibits the reaction [N-Formylmethionine Leucyl-Phenylalanine results in increased activity of RAC1 protein] (PMID 28779020)
- apilimod inhibits the reaction [N-Formylmethionine Leucyl-Phenylalanine results in increased activity of RAC1 protein] (PMID 28779020)
- RHOG gene mutant form inhibits the reaction [N-Formylmethionine Leucyl-Phenylalanine results in increased activity of RAC1 protein] (PMID 16621998)
- 6-amino-N-(3-(4-(4-morpholinyl)pyrido(3',2'-4,5)furo(3,2-d)pyrimidin-2-yl)phenyl)-3-pyridinecarboxamide inhibits the reaction [N-Formylmethionine Leucyl-Phenylalanine results in increased activity of RAC2 protein] (PMID 28779020)
- apilimod inhibits the reaction [N-Formylmethionine Leucyl-Phenylalanine results in increased activity of RAC2 protein] (PMID 28779020)
- RHOG gene mutant form inhibits the reaction [N-Formylmethionine Leucyl-Phenylalanine results in increased activity of RAC2 protein] (PMID 16621998)
- RHOG protein affects the susceptibility to N-Formylmethionine Leucyl-Phenylalanine (PMID 16621998)

Effects on cell and tissue processes:
- N-Formylmethionine Leucyl-Phenylalanine results in increased cellular respiration, in Neutrophils (PMID 29183754)
- [N-Formylmethionine Leucyl-Phenylalanine results in increased neutrophil activation] which results in increased cellular respiration, in Neutrophils (PMID 29183754)
- tempol inhibits the reaction [N-Formylmethionine Leucyl-Phenylalanine results in increased cellular respiration], in Neutrophils (PMID 29183754)
- tempol inhibits the reaction [[N-Formylmethionine Leucyl-Phenylalanine results in increased neutrophil activation] which results in increased cellular respiration], in Neutrophils (PMID 29183754)
- N-Formylmethionine Leucyl-Phenylalanine results in increased defense response to bacterium, in Neutrophils (PMID 29183754)
- [N-Formylmethionine Leucyl-Phenylalanine results in increased neutrophil activation] which results in increased defense response to bacterium, in Neutrophils (PMID 29183754)
- tempol inhibits the reaction [N-Formylmethionine Leucyl-Phenylalanine results in increased defense response to bacterium], in Neutrophils (PMID 29183754)
- tempol inhibits the reaction [[N-Formylmethionine Leucyl-Phenylalanine results in increased neutrophil activation] which results in increased defense response to bacterium], in Neutrophils (PMID 29183754)
- N-Formylmethionine Leucyl-Phenylalanine results in increased kinase activity, in Neutrophils (PMID 29183754)
- [N-Formylmethionine Leucyl-Phenylalanine results in increased neutrophil activation] which results in increased kinase activity, in Neutrophils (PMID 29183754)
- tempol inhibits the reaction [N-Formylmethionine Leucyl-Phenylalanine results in increased kinase activity], in Neutrophils (PMID 29183754)
- tempol inhibits the reaction [[N-Formylmethionine Leucyl-Phenylalanine results in increased neutrophil activation] which results in increased kinase activity], in Neutrophils (PMID 29183754)
- N-Formylmethionine Leucyl-Phenylalanine results in increased negative regulation of p38MAPK cascade, in Neutrophils (PMID 32367270)
- N-Formylmethionine Leucyl-Phenylalanine results in increased neutrophil activation, in Neutrophils (PMID 29183754)
- apilimod inhibits the reaction [N-Formylmethionine Leucyl-Phenylalanine results in increased positive regulation of neutrophil chemotaxis], in Femur, Tibia, Bone Marrow, Neutrophils (PMID 28779020)
- N-Formylmethionine Leucyl-Phenylalanine results in increased positive regulation of neutrophil chemotaxis, in Femur, Tibia, Bone Marrow, Neutrophils (PMID 28779020)
- N-Formylmethionine Leucyl-Phenylalanine results in increased positive regulation of neutrophil chemotaxis, in Lung (PMID 32367270)
- apilimod inhibits the reaction [[N-Formylmethionine Leucyl-Phenylalanine results in increased positive regulation of reactive oxygen species biosynthetic process] which results in increased abundance of Reactive Oxygen Species], in Femur, Tibia, Bone Marrow, Neutrophils (PMID 28779020)
- [N-Formylmethionine Leucyl-Phenylalanine results in increased positive regulation of reactive oxygen species biosynthetic process] which results in increased abundance of Reactive Oxygen Species, in Femur, Tibia, Bone Marrow, Neutrophils (PMID 28779020)
